MNXR171354: reaction in the MetaNetX namespace

Reaction: alpha-maltopentaose (MNXM1104039) + O2 (MNXM735438) = H2O2 (MNXM732620) + D-maltopentaono-1,5-lactone (MNXM747018)
Mass and charge balanced.
Compounds:
- alpha-maltopentaose (MNXM1104039; chebi:61952), C30H52O26, charge 0, SMILES OC[C@H]1O[C@H](O[C@H]2[C@H](O)[C@@H](O)[C@@H](O[C@H]3[C@H](O)[C@@H](O)[C@@H](O[C@H]4[C@H](O)[C@@H](O)[C@@H](O[C@H]5[C@H](O)[C@@H](O)[C@@H](O)O[C@@H]5CO)O[C@@H]4CO)O[C@@H]3CO)O[C@@H]2CO)[C@H](O)[C@@H](O)[C@@H]1O
- O2 (MNXM735438; chebi:15379), O2, charge 0, SMILES O=O
- H2O2 (MNXM732620; chebi:16240), H2O2, charge 0, SMILES [H]OO[H]
- D-maltopentaono-1,5-lactone (MNXM747018; chebi:143186), C30H50O26, charge 0, SMILES O=C1O[C@H](CO)[C@@H](O[C@H]2O[C@H](CO)[C@@H](O[C@H]3O[C@H](CO)[C@@H](O[C@H]4O[C@H](CO)[C@@H](O[C@H]5O[C@H](CO)[C@@H](O)[C@H](O)[C@H]5O)[C@H](O)[C@H]4O)[C@H](O)[C@H]3O)[C@H](O)[C@H]2O)[C@H](O)[C@H]1O

The same reaction in each source database:
- Rhea 59680: D-maltopentaose + O2 = D-maltopentaono-1,5-lactone + H2O2
